Network analysis of differentially expressed miRNAs and pro-inflammatory cytokines in spleen tissues from irradiated mice with or without TPOm pre-treatment
JNJ-26366821 Attenuates Radiation-Induced Pro-Inflammatory Cytokines and miRNAs and Triggers TR/RXR Signaling Pathway. Vidya P. Kumar, et al. Int J Mol Sci. 2026 Mar;27(5). PMC12984971, F4

Network analysis of differentially expressed miRNAs and pro-inflammatory cytokines in spleen tissues from irradiated mice with or without TPOm pre-treatment. Networks were generated using ingenuity pathway analysis (IPA), incorporating up- and down-regulated cytokines and miRNAs to depict potential relationships between TPOm and various cytokines through miRNA regulation. Panels show results from (A) Vehicle_D15, (B) TPOm_D15, (C) Vehicle_D30, and (D) TPOm_D30 groups compared with non-irradiated control groups in murine spleen samples. The color scheme reflects the magnitude and direction of differential expression, while the shapes correspond to the type and category of biological function, as detailed in Figure S4. Solid arrows indicate direct gene interactions, while dashed arrows represent indirect interactions. * p < 0.05
